Pathway figure: Biosynthetic pathway for acetyl-CoA in yeast
Paper: Recent Advances in the Metabolic Engineering of Yeasts for Ginsenoside Biosynthesis. Luan Luong Chu, et al. Front Bioeng Biotechnol. 2020;8:139. PMC7052115, Figure 3

Caption: Biosynthetic pathway for acetyl-CoA in yeast. Enzymes: 6PGDH, 6-phosphogluconate dehydrogenase (encoded by gnd1); ACL, ATP citrate lyase from Aspergillus nidulans; ACS, acetyl-CoA synthase; ALD2 and ALD6, acetaldehyde dehydrogenases, encoding by ald2 and ald6, respectively; A-ALD, acetylating acetaldehyde dehydrogenase from E. coli; CIT2, citrate synthase; G6PD, glucose 6-phosphate dehydrogenase (encoded by zwf1); GDH, glutamate dehydrogenase; HXK, hexokinase (encoded by hxk1); MLS1, malate synthase; PDH, pyruvate dehydrogenase complex from E. coli; PDHm, modified NADP-dependent PDH; PK, phosphoketolase from Leuconostoc mesenteroides; PTA, phosphotransacetylase from Clostridium kluyveri; PGM, phosphoglucomutase (encoded by pgm1); TAL, transaldolase; TKL, transketolase; UGP, glucose-1 phosphate uridylyltransferase (encoding by ugp1); XDH, xylitol dehydrogenase; XKS, Xylulose kinase; XR, xylose reductase. Intermediates: E-4-P, erythrose-4-phosphate; F6P, Fructose 6-phosphate; G-3-P, glyceraldehyde-3-phosphate; HMG-CoA, hydroxymethylglutaryl-CoA; MVA, mevalonate acid; PPP, pentose phosphate pathway.
